Organism: Bacillales
Source: RegPrecise 3
Regulator type: Transcription factor
Regulation mode: repressor
Genomes: Bacillus clausii KSM-K16 (12 genes); Oceanobacillus iheyensis HTE831 (10 genes); Bacillus subtilis subsp. subtilis str. 168 (12 genes); Bacillus cereus ATCC 14579 (11 genes); Geobacillus kaustophilus HTA426 (14 genes); Bacillus halodurans C-125 (13 genes); Bacillus licheniformis DSM 13 (14 genes); Bacillus pumilus SAFR-032 (14 genes); Bacillus amyloliquefaciens FZB42 (10 genes); Anoxybacillus flavithermus WK1 (12 genes)
Most common sites: TTGACTGAACACTCATTCAT, ATGAATGAGTATTCATTCAT, ATGAATGACTATTCATTCAA, ATGAATGAATAGTCATTCAT, ATGAATGGTCATTCATTCAT, TTGACTGAATGCTCATTCAT

Regulated gene orthologs, most conserved first:
- fadF (Fe-S oxidoreductase): 10 of 10 genomes (ABC3892, OB3014, BSU37180, BC5345, GK3398, BH3802, BLi03969, BPUM_3374, RBAM_034330, Aflv_2740)
- fadR (Transcriptional regulator of fatty acids degradation, TetR family): 10 of 10 genomes (ABC2672, OB2121, BSU28550, BC4525, GK2689, BH3102, BLi03002, BPUM_2512, RBAM_025610, Aflv_0565)
- fadB (Enoyl-CoA hydratase (EC 4.2.1.17)): 10 of 10 genomes (ABC2671, OB2120, BSU28540, BC4524, GK2688, BH3101, BLi03001, BPUM_2511, RBAM_025600, Aflv_0566)
- etfB (Electron transfer flavoprotein, beta subunit): 10 of 10 genomes (ABC2670, OB2119, BSU28530, BC4523, GK2687, BH3100, BLi03000, BPUM_2510, RBAM_025590, Aflv_0567)
- fadN (Enoyl-CoA hydratase (EC 4.2.1.17) / 3-hydroxyacyl-CoA dehydrogenase (EC 1.1.1.35)): 9 of 10 genomes (ABC2990, OB2395, BSU32840, BC5004, GK3008, BH3488, BLi03466, BPUM_2942, RBAM_029920)
- fadA (3-ketoacyl-CoA thiolase (EC 2.3.1.16)): 9 of 10 genomes (ABC2989, OB2394, BSU32830, BC5003, GK3007, BH3487, BLi03465, BPUM_2941, RBAM_029910)
- etfA (Electron transfer flavoprotein, alpha subunit): 9 of 10 genomes (ABC2669, OB2118, BSU28520, GK2686, BH3099, BLi02999, BPUM_2509, RBAM_025580, Aflv_0568)
- fadE (Acyl-CoA dehydrogenase (EC 1.3.99.3)): 8 of 10 genomes (ABC2988, OB2393, BSU32820, GK3006, BH3486, BLi03464, BPUM_2940, RBAM_029900)
- mmgA (Acetyl-CoA acetyltransferase (EC 2.3.1.9)): 7 of 10 genomes (ABC3891, BC5344, GK3397, BH3801, BLi03968, BPUM_3373, Aflv_2739)
- mmgB (3-hydroxybutyryl-CoA dehydrogenase (EC 1.1.1.157)): 7 of 10 genomes (ABC3890, BC5343, GK3395, BH3800, BLi03967, BPUM_3372, Aflv_2738)
- lcfB (Long-chain-fatty-acid--CoA ligase (EC 6.2.1.3)): 7 of 10 genomes (OB1176, BSU10270, GK0668, BLi01103, BPUM_0969, RBAM_010470, Aflv_2253)
- mmgC (Acyl-CoA dehydrogenase, short-chain specific (EC 1.3.99.2)): 6 of 10 genomes (ABC3889, BC5342, BH3799, BLi03966, BPUM_3371, Aflv_2737)
- acdA (Acyl-CoA dehydrogenase (EC 1.3.99.-)): 6 of 10 genomes (BSU37170, BC5341, BH3798, BLi03965, BPUM_3370, Aflv_2736)
- Aflv_1606 (hypothetical Zn-dependent hydrolase): 4 of 10 genomes (ABC0525, OB0204, GK1401, Aflv_1606)
- ykuF (2,4-dienoyl-CoA reductase, mitochondrial precursor (EC 1.3.1.34)): 4 of 10 genomes (BSU14060, BLi01620, BPUM_1303, RBAM_013850)
- fadG (hypothetical protein): 1 of 10 genomes (BSU14071)
- GK3396 (Hypothetical protein): 1 of 10 genomes (GK3396)
- BH2144 (2,4-dienoyl-CoA reductase (NADPH)): 1 of 10 genomes (BH2144)

Regulog: FadR - Bacillales
Biological process: Fatty acid degradation
Effector: Palmitoyl-CoA; Oleoyl-CoA
Regulator family: TetR
